# ID3 (inhibitor of DNA binding 3)

Organism: Homo sapiens
Source: TRRUST v2
Content: regulatory links found by sentence-based text mining and checked by hand

Repressed targets (1):
- TCF3 (transcription factor 3): PMID 24492847

Targets, direction not stated (1):
- VEGFA (vascular endothelial growth factor A): PMID 16926250
